Glycerol degradation via glycerol kinase pathway in Streptomyces coelicolor (strain ATCC BAA-471 / A3(2) / M145)

Class: Polyol metabolism

Sub-pathway: sn-glycerol 3-phosphate from glycerol
Step 1 of 1: Glycerol kinase 1, gene glpK1 (SCO0509), UniProt Q9RJM2, EC 2.7.1.30
  glycerol + ATP = sn-glycerol 3-phosphate + ADP + H(+) [RHEA:21644]
  Regulation: Inhibited by fructose 1,6-bisphosphate (FBP).
  Evidence for the pathway: by sequence model
Step 1 of 1: Glycerol kinase 2, gene glpK2 (SCO1660), UniProt Q9ADA7, EC 2.7.1.30
  glycerol + ATP = sn-glycerol 3-phosphate + ADP + H(+) [RHEA:21644]
  Regulation: Inhibited by fructose 1,6-bisphosphate (FBP).
  Evidence for the pathway: by sequence model
